Reaction: CO2 (MNXM13) + N-(aminomethyl)urea (MNXM3058) = 2 H(+) (MNXM1) + N-(carboxyaminomethyl)urea (MNXM2841)
Mass and charge balanced.
Compounds:
- CO2 (MNXM13; chebi:16526), CO2, charge 0, SMILES O=C=O
- N-(aminomethyl)urea (MNXM3058; chebi:57431), C2H8N3O, charge 1, SMILES NC(=O)NC[NH3+]
- H(+) (MNXM1; mnx:PROTON), H, charge 1, SMILES [H+]
- N-(carboxyaminomethyl)urea (MNXM2841; chebi:57415), C3H6N3O3, charge -1, SMILES NC(=O)NCNC(=O)[O-]

The same reaction in each source database:
- KEGG: N-(Carboxyaminomethyl)urea <=> N-(Aminomethyl)urea + CO2
- MetaCyc: N-(carboxyaminomethyl)urea + 2 H+ => N-(aminomethyl)urea + CO2
- Rhea: N-(carboxyaminomethyl)urea + 2 H(+) = N-(aminomethyl)urea + CO2
- ModelSEED: 2 H+ + N-(Carboxyaminomethyl)urea = CO2 + N-(Aminomethyl)urea

Names: N-(carboxyaminomethyl)urea aminohydrolase; N-(Carboxyaminomethyl)urea aminohydrolase; R05171
EC numbers: 3.5.3.21 (Transferred entry: 3.5.1.141)
Source identifiers: KEGG R05171, MetaCyc RXN-13200, Rhea 11704, ModelSEED rxn03507
MetaNetX MNXR109372
